One subsystem of iDPM21RW: Model of Dolosigranulum pigrum 83VPs KB5 (BioModels MODEL2012220003), a genome-scale metabolic model of Dolosigranulum pigrum: 13 reactions and 11 genes.

1. Acetaldehyde dehydrogenase (acetylating), EC 1.2.1.10
   Acetaldehyde + CoA + NAD+ ⇌ Acetyl-CoA + H+ + NADH  (cytosol)
   Genes: WP_112788999.1 or WP_143333867.1
   Rhea 23288, 23289; KEGG R00228; MetaNetX MNXR95210

2. N-acetylglutamate synthase, EC 2.3.1.1
   Acetyl-CoA + L-Glutamate → N-Acetyl-L-glutamate + CoA + H+  (cytosol)
   Rhea 24295, 24293; KEGG R00259; MetaNetX MNXR95259

3. Ornithine transacetylase, EC 2.3.1.35
   N2-Acetyl-L-ornithine + L-Glutamate ⇌ N-Acetyl-L-glutamate + Ornithine  (cytosol)
   Genes: WP_143333771.1
   Rhea 15349, 15350; KEGG R02282; MetaNetX MNXR102221

4. Ornithine transacetylase, EC 2.3.1.35
   N2-Acetyl-L-ornithine + L-Glutamate ⇌ N-Acetyl-L-glutamate + L Ornithine  (cytosol)
   Rhea 15349, 15350; KEGG R02282; MetaNetX MNXR102221

5. Ornithine carbamoyltransferase, EC 2.1.3.3
   Carbamoyl phosphate + Ornithine ⇌ L-Citrulline + H+ + Phosphate  (cytosol)
   Genes: WP_143333110.1
   Rhea 19513, 19516; KEGG R01398; MetaNetX MNXR102137

6. Acetylornithine deacetylase, EC 3.5.1.14, 3.5.1.16
   N2-Acetyl-L-ornithine + H2O → Acetate + L Ornithine  (cytosol)
   Genes: WP_143333712.1
   Rhea 15943, 15944; KEGG R00669; MetaNetX MNXR95377

7. Arginine deiminase, EC 3.5.3.6
   L-Arginine + H2O → L-Citrulline + Ammonium  (cytosol)
   Genes: WP_112778765.1
   Rhea 19597, 19600; KEGG R00552; MetaNetX MNXR95941

8. Carbamate kinase, EC 2.7.2.2
   ATP + CO2 + Ammonium ⇌ ADP + Carbamoyl phosphate + 2 H+  (cytosol)
   Genes: WP_004634731.1
   Rhea 10155, 10153; KEGG R00150; MetaNetX MNXR96482

9. Glutamine synthetase, EC 6.3.1.2
   ATP + L-Glutamate + Ammonium → ADP + L-Glutamine + H+ + Phosphate  (cytosol)
   Genes: WP_111951993.1
   Rhea 16170, 16172; KEGG R00253; MetaNetX MNXR100024

10. Glutamate dehydrogenase (NADP), EC 1.4.1.4, 1.4.1.13, 1.4.1.3
   L-Glutamate + H2O + NADP+ ⇌ 2-Oxoglutarate + H+ + NADPH + Ammonium  (cytosol)
   Genes: WP_143333535.1
   Rhea 11615, 11613; KEGG R00248; MetaNetX MNXR100086

11. 4 hydroxyphenylacetate 3 monooxygenase nadh, EC 1.14.14.9
   H+ + NADH + O2 + 4-Hydroxyphenylacetate → H2O + NAD+ + 3-4-Dihydroxyphenylacetate  (cytosol)
   Genes: WP_111950413.1
   Rhea 16682, 16681; KEGG R02698; MetaNetX MNXR95019

12. 3 4 dihydroxyphenylacetate 2 3 dioxygenase, EC 1.13.11.15
   O2 + 3-4-Dihydroxyphenylacetate → H+ + 2-Hydroxy-5-carboxymethylmuconate-Semialdehyde  (cytosol)
   Rhea 15635, 15636; KEGG R03303; MetaNetX MNXR94835

13. 4 carboxy 2 hydroxymuconate 6 semialdehyde dehydrogenase, EC 1.2.1.60, 1.1.1.312
   H2O + NAD+ + 2-Hydroxy-5-carboxymethylmuconate-Semialdehyde → 2 H+ + NADH + 5-Carboxymethyl-2-hydroxymuconate  (cytosol)
   Genes: WP_004634719.1
   Rhea 15681, 15682; KEGG R04418; MetaNetX MNXR94997

Genes: WP_112788999.1, WP_143333867.1, WP_143333712.1, WP_112778765.1, WP_004634731.1, WP_004634719.1, WP_111951993.1, WP_143333535.1, WP_111950413.1, WP_143333110.1, WP_143333771.1

Subsystem: Degradation of aromatic compounds - Dolosigranulum pigrum